Arxes1 (MGI:MGI:1923469)
GO-CAM causal activity model. Organism: Mus musculus.

Annotated activities:
- Arxes1 acts causally upstream of or within fat cell differentiation (results in acquisition of features of preadipocyte) [PMID 21177646]
Other statements:
- Arxes1 (located in endoplasmic reticulum (part of adipocyte)) [PMID 21177646]
- Arxes1 (located in endoplasmic reticulum (part of preadipocyte)) [PMID 21177646]